EC 1.13.11.2: catechol 2,3-dioxygenase (BRENDA) (part 6 of 7)
Reaction: catechol + O2 = 2-hydroxymuconate-6-semialdehyde

pH range:
- 4-9 (pH 4.0: 29% of maximal activity, pH 6.5: about 50% of maximal activity, pH 9.0: 61% of maximal activity); Saccharolobus solfataricus [Chae 2007]
- 5.2-8.6; Escherichia coli [Brivio 2009]
- 5.5-9.5 (pH 5.5: about 35% of maximal activity, pH 9.5: about 35% of maximal activity); Thauera sp. K11 [Xi 2018]
- 5.5-9.5 (wild-type C23O only 50% residue activity at pH 9.5, mutated C23O still 75% residue activity at pH 9.5); Pseudomonas sp. [Wei 2009]
- 6.8-7; Alcaligenes faecalis [Zhu 2008]

Temperature optimum:
- 24 °C (assay at); Pseudomonas putida [Cao 2008]
- 28 °C (assay at); Alcaligenes faecalis [Zhu 2008]
- 30 °C; Pseudomonas putida, Stenotrophomonas maltophilia, Rhodococcus sp. 2G, Oceanimonas marisflavi [Edghill 1999, Wojcieszynska 2011, Zeng 2020, Li 2021]
- 30 °C (assay at); Variovorax sp. [Hupert-Kocurek 2013a]
- 30-35 °C; Pseudomonas sp. [Kim 1997]
- 32 °C; Staphylococcus epidermidis [Mohite 2015]
- 32.5 °C; Halalkalibacterium ligniniphilum [Adewale 2021]
- 35 °C; Planococcus sp. S5 [Hupert-Kocurek 2015, Hupert-Kocurek 2014b]
- 35 °C (assay at); Stenotrophomonas maltophilia [Wojcieszynska 2012]
- 35 °C (wild-type and mutant enzymes); Planococcus sp. (in: Bacteria) [Hupert-Kocurek 2013b]
- 40 °C; Pseudomonas sp., Pseudomonas aeruginosa, Acinetobacter calcoaceticus, Achromobacter sp. [Zhou 2007, Wei 2009, Olukunle 2015]
- 40 °C (isoform C23O1); uncultured bacterium [Guo 2015]
- 42 °C; Halobacterium sp. [Acikgoz 2016]
- 45 °C; Thauera sp. K11 [Xi 2018]
- 50 °C; Pseudomonas putida, Bacillus cereus [Huang 2010, Olukunle 2015]
- 60 °C; Planococcus sp. (in: Bacteria) [Hupert-Kocurek 2012]
- 60 °C (isoform C23O2); uncultured bacterium [Guo 2015]
- 70 °C; Geobacillus thermoleovorans [Milo 1999]
- 70-80 °C; Saccharolobus solfataricus [Izzo 2005]

Temperature range:
- 20-60 °C (20°C: about 55% of maximal activity, 60°C: about 40% of maximal activity); Thauera sp. K11 [Xi 2018]
- 25-45 °C (25°C: about 90% of maximal activity, 45°C: about 60% of maximal activity); Halalkalibacterium ligniniphilum [Adewale 2021]
- 25-80 °C (the enzyme activity increases starting from 25°C and reaches its maximum at 50°C, the enzyme starts to denature at 55°C and the structure is destroyed by the time the temperature reaches 80°C); Pseudomonas putida [Huang 2010]
- 30-70 °C (wild-type C23O only 45% residue activity at 50°C, mutated C23O still 90% residue activity at 50°C); Pseudomonas sp. [Wei 2009]
- 50-80 °C (50°C: about 50% of maximal activity, 70-80°C: maximal activity); Saccharolobus solfataricus [Izzo 2005]

pI:
- 5 (isoelectric focusing); Pseudomonas sp. [Tsirogianni 2005]
- 5.39 (calculated from sequence, recombinant His-tagged enzyme); Halalkalibacterium ligniniphilum [Adewale 2021]
- 5.5 (calculated from sequence, wild-type enzyme); Halalkalibacterium ligniniphilum [Adewale 2021]
- 6.14-6.42 (isoelectric focusing); Thauera sp. K11 [Xi 2018]

pH stability:
- 6 (rapid loss of activity below pH 6); Pseudomonas stutzeri [Viggiani 2004]
- 6-9.5 (highly stable in the pH-range 6.0-9.5); Oceanimonas marisflavi [Li 2021]
- 7.5-8 (highest stability); Pseudomonas aeruginosa [Kachhy 1976]
- 7.6-11 (4°C, 12 h, stable); Thauera sp. K11 [Xi 2018]

Thermal stability:
- the observed stability of the enzyme can be explained by the presence of a set of residues surrounding the active center of the enzyme. The solution scattering of the enzyme at temperatures between 4 and 85°C ideally fits the calculated scattering from the single crystal structure; Sulfolobus acidocaldarius [Sokolova 2013]
- 22 °C (9 days, crude enzyme is completely inactivated); Sphingobium yanoikuyae [Liu 2019]
- 30-50 °C (38% relative activity of the wild-type enzyme after 1200 min at 30°C, 45% relative activity of mutated enzymes after 1200 min at 30°C, 44% relative activity of wild-type enzyme after 80 min at 50°C, 52% relative activity of mutated enzyme after 80 min at 50°C); Pseudomonas sp. [Wei 2009]
- 30-50 °C (the half-life of the enzyme activity at 30°C is about 7 h and the half-life of the enzyme activity at 50°C is 45 min); Pseudomonas putida [Huang 2010]
- 32.5-35 °C (3 h, no loss of activity); Halalkalibacterium ligniniphilum [Adewale 2021]
- 35 °C (loss of 17.4% activity); Stenotrophomonas maltophilia [Wojcieszynska 2011]
- 35-40 °C (rapid decline in activity); Stenotrophomonas maltophilia [Wojcieszynska 2011]
- 4-30 °C (the two isoforms C23O1 and C23O2 are both highly stable in the temperature range of 4-30°C for 24 h. Their activities are kept best at 10°C and the residual activities are about 80% at 24 h, followed by 20°C with approximately 60% residual activies at 24 h. Their enzyme activities decline rapidly as the temperature increases above 50°C); uncultured bacterium [Guo 2015]
- 40 °C (half-life: 231 min); Halalkalibacterium ligniniphilum [Adewale 2021]
- 45 °C (20 min, stable); Pseudomonas aeruginosa [Kachhy 1976]
- 45 °C (highly stable below); Oceanimonas marisflavi [Li 2021]
- 50 °C (17 min, stable); Pseudomonas aeruginosa [Kachhy 1976]
- 50 °C (2 h, stable below); Thauera sp. K11 [Xi 2018]
- 50 °C (loss of 30% activity after 20 min); Planococcus sp. (in: Bacteria) [Hupert-Kocurek 2012]
- 52 °C (half-life: 116 min); Halalkalibacterium ligniniphilum [Adewale 2021]
- 54 °C (half-life: 32 min); Halalkalibacterium ligniniphilum [Adewale 2021]
- 55 °C (5 min, stable); Pseudomonas aeruginosa [Kachhy 1976]
- 56 °C (half-life: 4 min); Halalkalibacterium ligniniphilum [Adewale 2021]
- 57 °C (63% loss of activity within 10 min); Pseudomonas sp. [Jiang 2004]
- 60 °C (enzyme retains nearly 50% activity after 120 min); Thauera sp. K11 [Xi 2018]
- 60 °C (half-life is 10 min); Planococcus sp. (in: Bacteria) [Hupert-Kocurek 2012]
- 60 °C (half-life: 230-240 min); Saccharolobus solfataricus [Izzo 2005]
- 60 °C (immediate loss of activity); Pseudomonas aeruginosa [Kachhy 1976]
- 70 °C (1.5 min, 50% loss of original activity under aerobic conditions); Geobacillus thermoleovorans [Milo 1999]
- 70 °C (10 min, 50% loss of original activity under nitrogen atmosphere); Geobacillus thermoleovorans [Milo 1999]
- 70 °C (10 min, activity not decreased in the presence of 5% acetone); Pseudomonas sp. [Murakami 1998]
- 70 °C (enzyme loses its activity within 60 min); Thauera sp. K11 [Xi 2018]
- 70 °C (half-life: 100-110 min); Saccharolobus solfataricus [Izzo 2005]
- 75 °C (40% loss of original activity); Pseudomonas sp. [Murakami 1998]
- 80 °C (half-life: about 20 min); Saccharolobus solfataricus [Izzo 2005]
- 85 °C (the structure of thermophilic C23O remains unchanged up to temperatures of 85°C); Sulfolobus acidocaldarius [Sokolova 2013]

Stability:
- 25°C, half-life of 69 min in air, 37°C, half-life of 70 min in argon; Pseudomonas putida [Hugo 1998]
- acetone protects against inactivation by air, concentration of 10%; Pseudomonas sp., Pseudomonas putida [Gibson 1971, Nozaki 1963]
- ethanol protects against inactivation by air; Pseudomonas putida [Nozaki 1963]
- immobilization enhances stability against inactivation by heat, acid or alkaline pH and various denaturing agents; Pseudomonas putida [Iwaki 1982]
- molarity of buffer beyond 0.04 M not suitable; Pseudomonas aeruginosa [Kachhy 1976]
- the purified enzyme is unstable losing the activity completely at 8°C within 3 days; Pseudomonas sp. [Tsirogianni 2005]
- the two isoforms C23O1 and C23O2 are both highly active over a broad range of NaCl concentration, even as high as 30% (w/v) salinity, while C23O1 presents a little higher activity than C23O2; uncultured bacterium [Guo 2015]

Storage:
- -10°C, 1 week, under nitrogen gas, 72% of the orginal activity; Pseudomonas sp. [Kojima 1961]
- -20°C, in lyophilized state for several months, metapyrocatechase 1 and 2; Pseudomonas aeruginosa [Kataeva 1990]
- -80°C, did not prevent the initial loss of activity; Pseudomonas putida [Cerdan 1994]
- 0-4°C, 0.02 M Tris-HCl, pH 8.0, fairly stable; Pseudomonas aeruginosa [Kachhy 1976]
- 0°C, 4 h, about 30% loss of activity; Pseudomonas sp. [Kojima 1961]
- 0°C, 50 mM Tris-acetone buffer, pH 7.5, the inactivation rate with decreasing enzyme concentration; Pseudomonas putida [Kobayashi 1995]
- 22°C, 9 days, crude enzyme is completely inactivated; Sphingobium yanoikuyae [Liu 2019]
- 22°C, 9 days, the catalytic activity of the crude enzyme retains 40% of its original enzymatic activity; Sphingobium yanoikuyae [Liu 2019]
- 4°C, 10 h, the mutant enzymes lost 95% of activity; Pseudomonas putida [Cerdan 1994]
- 4°C, 10 mM HEPES, pH 7.5, 150 mM NaCl, aerobic conditions, stable for several weeks; Pseudomonas putida [Ishida 2004]
- 4°C, 3 days, 20% loss of activity of wild-type enzyme; Pseudomonas putida [Cerdan 1994]
- 4°C, 9 days, the catalytic activity of crude enzyme is reduced to approximately 50% of its original enzymatic activity; Sphingobium yanoikuyae [Liu 2019]
- 4°C, 9 days, the catalytic activity of the recombinant Escherichia coli BL21-C23O cells retain 90% of its original enzymatic activity; Sphingobium yanoikuyae [Liu 2019]
- 4°C, buffer, containing 5% acetone, pH 6-7,5, 24 h, stable; Pseudomonas sp. [Murakami 1998]
- 4°C, in acetone buffer under nitrogen for several weeks, metapyrocatechase 1 and 2; Pseudomonas aeruginosa [Kataeva 1990]
- 4°C, over a month, without loss of activity, crystals of holoenzyme in the presence of acetone; Pseudomonas putida [Takemori 1971]
- 4°C, the enzyme retains complete activity for more than 350 min when kept under an N2 atmosphere, whereas it loses about 80% of its activity when stored for the same time in the absence of nitrogen; Saccharolobus solfataricus [Izzo 2005]
- 4°C, Tris-acetone buffer, crystalline enzyme was stable for at most six months; Pseudomonas putida [Kobayashi 1995]

Oxidation stability:
- 25°C, half-life of 69 min in air, 37°C, half-life of 70 min in argon; Pseudomonas putida [Hugo 1998]
- acetone protects almost completely against inactivation by air; Pseudomonas sp., Pseudomonas putida [Gibson 1971, Nozaki 1963]
- addition of H2O2 to the enzyme completely destroyes activity; Geobacillus thermoleovorans [Milo 1999]
- ethanol protects against inactivation by air; Pseudomonas putida [Nozaki 1963]
- extremely sensitive to O2, easily inactivated in presence of air; Pseudomonas sp., Pseudomonas putida [Gibson 1971, Kojima 1961]
- like native enzyme the immobilized enzyme is rapidly inactivated by oxidants such as O2 or H2O2; Pseudomonas putida [Iwaki 1982]
- more than 95% of enzyme activity is lost after a 5-min exposure to equimolar H2O2; Pseudomonas aeruginosa [Hassett 2000]
- significant nitrate-dependent enhanced degradation of toluene under hypoxic i.e. oxygen-limited condition; Pseudomonas fluorescens, Pseudomonas sp., Ralstonia pickettii [Kukor 1996]

Organic solvents:
- Tris-HCl, inhibitory effect on the activity; Geobacillus thermoleovorans [Milo 1999]
- 2-mercaptoethanol (no significant protection of the enzyme from inactivation); Pseudomonas putida [Hori 1973]
- Acetone (protects enzyme almost completely from inactivation by air); Pseudomonas putida [Hori 1973]
- Ethanol (protects enzyme almost completly from inactivation by air); Pseudomonas putida [Hori 1973]

Crystal structure:
- Crystallization of the iron incubated PheB enzyme. Hanging-drop vapour diffusion method with best crystals after 7 d at 285 K using 0.2 M Li2SO4, 15% PEG 4000 and 0.1 M HEPES pH 7.0 in the reservoir and protein solution with a concentration of 40 mg/ml. The crystal diffracts to 2.3 A resolution; Geobacillus stearothermophilus [Sugimoto 2006]
- molecular docking of metsulfuron-methyl and chlorsulfon; Pseudomonas putida [Bauri 2022]

Cloning:
- cloned by PCR technique, and linked to suicide vector pUTmini-Tn5, then the recombinant vector pUTmini-Tn5-C23O is obtained. The C230 gene of pUTmini-Tn5-C23O is integrated into the chromosomal DNA of Pseudomonas sp. wp4 with the triparental conjugation effect of mini-Tn5 transposition, and finally the gene engineering bacteria wp4-C23O is obtained; Pseudomonas songnenensis [Zhao 2019]
- cloned in Escherichia coli DH5alpha; Pseudomonas fluorescens, Pseudomonas putida, Pseudomonas mendocina [Merimaa 2006]
- DNA and amino acid sequence determination and analysis; Planococcus sp. (in: Bacteria), Stenotrophomonas maltophilia [Hupert-Kocurek 2012, Wojcieszynska 2011]
- expressed in Acinetobacter sp. BS3; Pseudomonas putida [Xie 2014]
- expressed in Escherichia coli; Rhodococcus sp., Pseudomonas sp., Sphingomonas sp. [Kim 2005, Okuta 2003]
- expressed in Escherichia coli (JM109); Geobacillus stearothermophilus [Sugimoto 2006]
- expressed in Escherichia coli BL21 (DE3); Oceanimonas marisflavi [Li 2021]
- expressed in Escherichia coli BL21 cells; Planococcus sp. S5 [Hupert-Kocurek 2014a]
- expressed in Escherichia coli BL21(DE3); Pseudomonas stutzeri [Viggiani 2004]
- expressed in Escherichia coli BL21(DE3) cells; Pseudomonas putida, Planococcus sp. S5, uncultured bacterium [George 2011, Hupert-Kocurek 2015, Guo 2015, Hupert-Kocurek 2014b]
- expressed in Escherichia coli DH 5alpha; Pseudomonas sp. [Jiang 2004]
- expressed in Escherichia coli DH5alpha cells; Pseudomonas sp. HB01 [Hassan 2014b]
- expressed in Escherichia coli JM107 cells; Pseudomonas sp. HA-OP22, Burkholderia sp. HA-OP24 [Hassan 2014a]
- expressed in Escherichia coli JM109; Pseudomonas sp. [Junca 2004]
- expressed in Escherichia coli strain BL21(DE3); Pseudomonas stutzeri [Siani 2006]
- expressed in Escherichia coli strains JM109 and DH5alpha; Comamonas sp. [He 2007]
- expressed in Pseudomonas putida G7.C-1 and Escherichia coli DH5alpha; Pseudomonas sp. [Jeong 2003]
- expression in Escherichia coli; Pseudomonas putida, Cupriavidus necator, Geobacillus stearothermophilus, Pseudomonas sp., Ralstonia pickettii, Saccharolobus solfataricus, Sulfolobus acidocaldarius [Ghosal 1987, Winkler 1995, Cerdan 1994, Kang 1998, Chen 1998, Kukor 1996, Chae 2007, Mars 1999, Hugo 1998, Zhou 2007, Sokolova 2013, Comte 2013, Izzo 2005]
- expression in Escherichia coli BL21; Pseudomonas sp. [Wei 2009]
- expression in Escherichia coli BL21 (DE3); Sphingobium scionense, Rhodococcus sp. 2G, Halalkalibacterium ligniniphilum [Muthu 2018, Zeng 2020, Adewale 2021]
- expression in Escherichia coli LE392; Alcaligenes faecalis [Zhu 2008]
- expression in Escherichia coli TG1; Rhodococcus rhodochrous [Candidus 1994]
- expression in Escherichia coli W3110; Pseudomonas putida [Kobayashi 1995]
- gene c23o, DNA and amino acid sequence determination and analysis of wild-type and mutant enzymes and recombinant expression in Escherichia coli strain BL21; Planococcus sp. (in: Bacteria) [Hupert-Kocurek 2013b]
- gene nahH, DNA and amino acid sequence determination and analysis, phylogenetic tree; Staphylococcus sp., Ochrobactrum sp., Pseudomonas sp. [Chang 2011]
- overexpression in Escherichia coli BL21; Sphingobium yanoikuyae [Liu 2019]

Purification:
- 50 mM Tris-SO4 buffer, pH 8.0, at 4 °C. Sucrose density gradient, two-step anion exchange chromatography using MonoQ column attached at a Dionex HPLC system.; Pseudomonas sp. [Tsirogianni 2005]
- cells are disrupted and centrifugates, protein supernatant is separated by 2D gel electrophoresis; Pseudomonas putida [Cao 2008]
- DEAE-Sepharose column chromatography, phenyl-Superose gel filtration, and Sephacryl S-200 gel filtration; Pseudomonas putida [Huang 2010]
- hydrophobic interaction column pre-equilibrated with 30% (w/v) ammonium sulfate and 0.1 M potassium phosphate buffer pH 7.5, protein eluation with ammonium sulfate gradient [30-0% (w/v)]. DEAE column pre-equilibrated with 50 mM potassium phosphate buffer pH 7.5, protein eluation with NaCl gradient (80-400 mM); Geobacillus stearothermophilus [Sugimoto 2006]
- metapyrocatechase 1 and 2; Pseudomonas aeruginosa [Kataeva 1990]
- Ni-NTA column chromatography; uncultured bacterium [Guo 2015]
- Ni-NTA-agarose column; Pseudomonas sp. [Wei 2009]
- partial; Pseudomonas aeruginosa [Kachhy 1976]
- purified 35.3fold with a yield of 46.1%; Oceanimonas marisflavi [Li 2021]
- recombinant enzyme; Pseudomonas sp., Pseudomonas stutzeri [Jiang 2004, Viggiani 2004]
- recombinant protein; Pseudomonas putida [Hugo 1998]
- ultracentrifugation and Prepease nickel resin chromatography; Pseudomonas putida [George 2011]
- wild-type and mutant enzymes; Pseudomonas putida [Cerdan 1994]

References:
[Gibson 1971] Gibson, D.T. Assay of enzymes of aromatic metabolism (1971), Methods Microbiol., 6A, 463-478.
[Kachhy 1976] Kachhy, A.N.; Modi, V.V. Properties of catachol-2,3-oxygenase from Pseudomonas aeruginosa (1976), Indian J. Biochem. Biophys., 13, 234-236.
[Ghosal 1987] Ghosal, D.; You, I.S.; Gunsalus, I.C. Nucleotide sequence and expression of gene nahH of plasmid NAH7 and homology with gene xylE of TOL pWWO (1987), Gene, 55, 19-28.
[Hori 1973] Hori, K.; Hashimoto, T.; Nozaki, M. Kinetic studies on the reaction mechanism of dioxygenases (1973), J. Biochem., 74, 375-384.
[Nozaki 1963] Nozaki, M.; Kagamiyama, H.; Hayaishi, O. Metapyrocatechase, purification, crystallization and some properties (1963), Biochem. Z., 338, 582-590.
[Candidus 1994] Candidus, S.; van Pee, K.H.; Lingens, F. The catechol 2,3-dioxygenase gene of Rhodococcus rhodochrous CTM: nucleotide sequence, comparison with isofunctional dioxygenases and evidence for an active-site histidine (1994), Microbiology, 140, 321-330.
[Kataeva 1990] Kataeva, I.A.; Golovleva, L.A. Catechol 2,3-dioxygenases from Pseudomonas aeruginosa 2x (1990), Methods Enzymol., 188, 115-121.
[Iwaki 1982] Iwaki, M.; Nozaki, M. Immobilization of metapyrocatechase and its properties in comparison with the soluble enzyme (1982), J. Biochem., 91, 1549-1553.
[Kojima 1961] Kojima, Y.; Itada, N.; Hayaishi, O. Metapyrocatechase: a new catechol-cleaving enzyme (1961), J. Biol. Chem., 236, 2223-2228.
[Takemori 1971] Takemori, S.; Komiyama, T.; Katagiri, M. Apo- and reconstituted holoenzymes of metapyrocatechase from Pseudomonas putida (1971), Eur. J. Biochem., 23, 178-184.
[Winkler 1995] Winkler, J.; Eltis, L.D.; Dwyer, D.F.; Rohde, M. Tetrameric structure and cellular location of catechol 2,3-dioxygenase (1995), Arch. Microbiol., 163, 65-69.
[Cerdan 1994] Cerdan, P.; Wasserfallen, A.; Rekik, M.; Timmis, K.N.; Harayama, S. Substrate specificity of catechol 2,3-dioxygenase encoded by TOL plasmid pWW0 of Pseudomonas putida and its relationship to cell growth (1994), J. Bacteriol., 176, 6074-6081.
[Kim 1997] Kim, K.P.; Seo, D.I.; Min, K.H.; Ka, J.O.; Park, Y.K.; Kim, C.K. Characteristics of catechol 2,3-dioxygenase produced by 4-chlorobenzoate-degrading Pseudomonas sp. S-47 (1997), J. Microbiol., 35, 295-299.
[Kang 1998] Kang, B.S.; Ha, J.Y.; Lim, J.C.; Lee, J.; Kim, C.K.; Min, K.R.; Kim, Y. Structure of catechol 2,3-dioxygenase gene from Alcaligenes eutrophus 335 (1998), Biochem. Biophys. Res. Commun., 245, 791-796.
[Edghill 1999] Edghill, L.A.; Russell, A.D.; Day, M.J.; Furr, J.R. Rapid evaluation of biocidal activity using a transposon-encoded catechol 2,3-dioxygenase from Pseudomonas putida (1999), J. Appl. Microbiol., 87, 91-98.
[Murakami 1998] Murakami, S.; Nakanishi, Y.; Kodama, N.; Takenaka, S.; Shinke, R.; Aoki, K. Purification, characterization, and gene analysis of catechol 2,3-dioxygenase from the aniline-assimilating bacterium Pseudomonas species AW-2 (1998), Biosci. Biotechnol. Biochem., 62, 747-752.
[Chen 1998] Chen, M.Q.; Yin, C.C.; Zhang, W.; Mao, Y.M.; Zhang, Z.H. Purification, crystallization and preliminary X-ray diffraction studies on the thermostable catechol 2,3-dioxygenase of Bacillus stearothermophilus expressed in Escherichia coli (1998), Acta Crystallogr. Sect. D, 54, 446-447.
[Milo 1999] Milo, R.E.; Duffner, F.M.; Muller, R. Catechol 2,3-dioxygenase from the thermophilic, phenol-degrading Bacillus thermoleovorans strain A2 has unexpected low thermal stability (1999), Extremophiles, 3, 185-190.
[Kobayashi 1995] Kobayashi, T.; Ishida, T.; Horiike, K.; Takahara, Y.; Numao, N.; Nakazawa, A.; Nakazawa, T.; Nozaki, M. Overexpression of Pseudomonas putida catechol 2,3-dioxygenase with high specific activity by genetically engineered Escherichia coli (1995), J. Biochem., 117, 614-622.
[Hassett 2000] Hassett, D.J.; Ochsner, U.A.; Groce, S.L.; Parvatiyar, K.; Ma, J.F.; Lipscomb, J.D. Hydrogen peroxide sensitivity of catechol-2,3-dioxygenase: a cautionary note on use of xylE reporter fusions under aerobic conditions (2000), Appl. Environ. Microbiol., 66, 4119-4123.
[Kukor 1996] Kukor, J.J.; Olsen, R.H. Catechol 2,3-dioxygenases functional in oxygen-limited (hypoxic) environments (1996), Appl. Environ. Microbiol., 62, 1728-1740.
[Kim 2005] Kim, D.; Chae, J.C.; Jang, J.Y.; Zylstra, G.J.; Kim, Y.M.; Kang, B.S.; Kim, E. Functional characterization and molecular modeling of methylcatechol 2,3-dioxygenase from o-xylene-degrading Rhodococcus sp. strain DK17 (2005), Biochem. Biophys. Res. Commun., 326, 880-886.
[Okuta 2003] Okuta, A.; Ohnishi, K.; Yagame, S.; Harayama, S. Intersubunit interaction and catalytic activity of catechol 2,3-dioxygenases (2003), Biochem. J., 371, 557-564.
[Jiang 2004] Jiang, Y.; Yang, X.; Liu, B.; Zhao, H.; Cheng, Q.; Cai, B. Catechol 2,3-dioxygenase from Pseudomonas sp. strain ND6: Gene sequence and enzyme characterization (2004), Biosci. Biotechnol. Biochem., 68, 1798-1800.
[Ishida 2004] Ishida, T.; Tanaka, H.; Horiike, K. Quantitative structure-activity relationship for the cleavage of C3/C4-substituted catechols by a prototypal extradiol catechol dioxygenase with broad substrate specificity (2004), J. Biochem., 135, 721-730.
[Viggiani 2004] Viggiani, A.; Siani, L.; Notomista, E.; Birolo, L.; Pucci, P.; Di Donato, A. The role of the conserved residues His-246, His-199, and Tyr-255 in the catalysis of catechol 2,3-dioxygenase from Pseudomonas stutzeri OX1 (2004), J. Biol. Chem., 279, 48630-48639.
[Jeong 2003] Jeong, J.J.; Kim, J.H.; Kim, C.K.; Hwang, I.; Lee, K. 3- and 4-alkylphenol degradation pathway in Pseudomonas sp. strain KL28: genetic organization of the lap gene cluster and substrate specificities of phenol hydroxylase and catechol 2,3-dioxygenase (2003), Microbiology, 149, 3265-3277.
[Junca 2004] Junca, H.; Plumeier, I.; Hecht, H.J.; Pieper, D.H. Difference in kinetic behaviour of catechol 2,3-dioxygenase variants from a polluted environment (2004), Microbiology, 150, 4181-4187.
[Sugimoto 2006] Sugimoto, K.; Matsufuzi, K.; Ohnuma, H.; Senda, M.; Fukuda, M.; Senda, T. Crystallization and preliminary crystallographic analysis of the catechol 2,3-dioxygenase PheB from Bacillus stearothermophilus BR219 (2006), Acta Crystallogr. Sect. F, F62, 125-127.
[Merimaa 2006] Merimaa, M.; Heinaru, E.; Liivak, M.; Vedler, E.; Heinaru, A. Grouping of phenol hydroxylase and catechol 2,3-dioxygenase genes among phenol- and p-cresol-degrading Pseudomonas species and biotypes (2006), Arch. Microbiol., 186, 287-296.
[Tsirogianni 2005] Tsirogianni, E.; Aivaliotis, M.; Karas, M.; Tsiotis, G. Detection and characterisation of catechol 2,3-dioxygenase in an indigenous soil pseudomonad by MALDI-TOF MS using a column separation (2005), Biodegradation, 16, 181-186.
[Siani 2006] Siani, L.; Viggiani, A.; Notomista, E.; Pezzella, A.; Di Donato, A. The role of residue Thr249 in modulating the catalytic efficiency and substrate specificity of catechol-2,3-dioxygenase from Pseudomonas stutzeri OX1 (2006), FEBS J., 273, 2963-2976.
[He 2007] He, Z.; Parales, R.E.; Spain, J.C.; Johnson, G.R. Novel organization of catechol meta pathway genes in the nitrobenzene degrader Comamonas sp. JS765 and its evolutionary implication (2007), J. Ind. Microbiol. Biotechnol., 34, 99-104.
[Chae 2007] Chae, J.C.; Kim, E.; Bini, E.; Zylstra, G.J. Comparative analysis of the catechol 2,3-dioxygenase gene locus in thermoacidophilic archaeon Sulfolobus solfataricus strain 98/2 (2007), Biochem. Biophys. Res. Commun., 357, 815-819.
[Mars 1999] Mars, A.E.; Kingma, J.; Kaschabek, S.R.; Reineke, W.; Janssen, D.B. Conversion of 3-chlorocatechol by various catechol 2,3-dioxygenases and sequence analysis of the chlorocatechol dioxygenase region of Pseudomonas putida GJ31 (1999), J. Bacteriol., 181, 1309-1318.
[Hugo 1998] Hugo, N.; Armengaud, J.; Gaillard, J.; Timmis, K.N.; Jouanneau, Y. A novel -2Fe-2S- ferredoxin from Pseudomonas putida mt2 promotes the reductive reactivation of catechol 2,3-dioxygenase. (1998), J. Biol. Chem., 273, 9622-9629.
[Zhou 2007] Zhou, Y.; Wei, J.; Jiang, T.; Gao, W.; Ma, Y.; Wei, D. Characterisation of a thermostable catechol-2,3-dioxygenase from phenanthrene-degrading Pseudomonas sp. strain ZJF08 (2007), Ann. Microbiol., 57, 503-508.
[Cao 2008] Cao, B.; Geng, A.; Loh, K.C. Induction of ortho- and meta-cleavage pathways in Pseudomonas in biodegradation of high benzoate concentration: MS identification of catabolic enzymes (2008), Appl. Microbiol. Biotechnol., 81, 99-107.
[Wei 2009] Wei, J.; Zhou, Y.; Xu, T.; Lu, B. Rational design of catechol-2, 3-dioxygenase for improving the enzyme characteristics (2009), Appl. Biochem. Biotechnol., 162, 116-126.
[Brivio 2009] Brivio, M.; Schlosrich, J.; Ahmad, M.; Tolond, C.; Bugg, T.D. Investigation of acid-base catalysis in the extradiol and intradiol catechol dioxygenase reactions using a broad specificity mutant enzyme and model chemistry (2009), Org. Biomol. Chem., 7, 1368-1373.
[Zhu 2008] Zhu, C.; Zhang, L.; Zhao, L. Molecular cloning, genetic organization of gene cluster encoding phenol hydroxylase and catechol 2,3-dioxygenase in Alcaligenes faecalis IS-46 (2008), World J. Microbiol. Biotechnol., 24, 1687-1695.
[Huang 2010] Huang, S.; Hsu, Y.; Wu, C.; Lynn, J.; Li, W. Thermal effects on the activity and structural conformation of catechol 2,3-dioxygenase from Pseudomonas putida SH1 (2010), J. Phys. Chem. B, 114, 987-992.
[George 2011] George, K.W.; Kagle, J.; Junker, L.; Risen, A.; Hay, A.G. Growth of Pseudomonas putida F1 on styrene requires increased catechol-2,3-dioxygenase activity, not a new hydrolase (2011), Microbiology, 157, 89-98.
[Hupert-Kocurek 2012] Hupert-Kocurek, K.; Guzik, U.; Wojcieszynska, D. Characterization of catechol 2,3-dioxygenase from Planococcus sp. strain S5 induced by high phenol concentration (2012), Acta Biochim. Pol., 59, 345-351.
[Hupert-Kocurek 2013a] Hupert-Kocurek, K.; Saczynska, A.; Piotrowska-Seget, Z. Cadmium increases catechol 2,3-dioxygenase activity in Variovorax sp. 12S, a metal-tolerant and phenol-degrading strain (2013), Antonie van Leeuwenhoek, 104, 845-853.
[Wojcieszynska 2012] Wojcieszynska, D.; Hupert-Kocurek, K.; Jankowska, A.; Guzik, U. Properties of catechol 2,3-dioxygenase from crude extract of Stenotrophomonas maltophilia strain KB2 immobilized in calcium alginate hydrogels (2012), Biochem. Eng. J., 66, 1-7.
[Sokolova 2013] Sokolova, A.; Huang, S.L.; Duff, A.; Gilbert, E.P.; Li, W.H. Correlation of thermostability and conformational changes of catechol 2,3-dioxygenases from two disparate micro-organisms (2013), Biophys. Chem., 180-181, 145-152.
[Chang 2011] Chang, C.; Lee, J.; Ko, B.; Kim, S.; Chang, J. Staphylococcus sp. KW-07 contains nahH gene encoding catechol 2,3-dioxygenase for phenanthrene degradation and a test in soil microcosm (2011), Int. Biodeter. Biodegrad., 65, 198-203.
[Wojcieszynska 2011] Wojcieszynska, D.; Hupert-Kocurek, K.; Gren, I.; Guzik, U. High activity catechol 2,3-dioxygenase from the cresols - degrading Stenotrophomonas maltophilia strain KB2 (2011), Int. Biodeter. Biodegrad., 65, 853-858.
[Hupert-Kocurek 2013b] Hupert-Kocurek, K.; Stawicka, A.; Wojcieszynska, D.; Guzik, U. Cloning and mutagenesis of catechol 2,3-dioxygenase Gene from the Gram-positive Planococcus sp. strain S5 (2013), J. Mol. Microbiol. Biotechnol., 23, 381-390.
[Comte 2013] Comte, A.; Christen, P.; Davidson, S.; Pophillat, M.; Lorquin, J.; Auria, R.; Simon, G.; Casalot, L. Biochemical, transcriptional and translational evidences of the phenol-meta-degradation pathway by the hyperthermophilic (2013), PLoS One, 8, e82397.
[Izzo 2005] Izzo, V.; Notomista, E.; Picardi, A.; Pennacchio, F.; di Donato, A. The thermophilic archaeon Sulfolobus solfataricus is able to grow on phenol (2005), Res. Microbiol., 156, 677-689.
[Acikgoz 2016] Acikgoz, E.; Ozcan, B. Phenol biodegradation by halophylic archaea (2016), Int. Biodeter. Biodegrad., 107, 140-146.
[Hupert-Kocurek 2014a] Hupert-Kocurek, K.; Wojcieszynska, D.; Guzik, U. Altering substrate specificity of catechol 2,3-dioxygenase from Planococcus sp. strain S5 by random mutagenesis (2014), Acta Biochim. Pol., 61, 705-710 .
[Mohite 2015] Mohite, B. Efficient biotransformation of phenol and its derivatives using Streptococcus epidermis by catechol 2,3-dioxygenase metabolism (2015), Environ. Engin. Manag. J., 14, 843-849 .
[Xie 2014] Xie, Y.; Yu, F.; Wang, Q.; Gu, X.; Chen, W. Cloning of catechol 2,3-dioxygenase gene and construction of a stable genetically engineered strain for degrading crude oil (2014), Indian J. Microbiol., 54, 59-64 .
[Hupert-Kocurek 2015] Hupert-Kocurek, K.; Wojcieszylska, D.; Guzik, U.; Borowski, T. A single amino acid substitution within catalytically non-active N-terminal domain of catechol 2,3-dioxygenase (C23O) increases enzyme activity towards 4-chlorocatechol (2015), J. Mol. Catal. B, 122, 64-71 .
[Hassan 2014a] Hassan, H. Detection, cloning, and expression of catechol 2,3 dioxygenase genes from novel polychlorinated biphenyl (PCB) degraders (2014), Life Sci. J., 11, 353-360 .
[Hassan 2014b] Hassan, H.; Zein Eldein, A.; Rizk, N. Cloning and kinetic properties of Catechol 2,3-dioxygenase from novel alkaliphilic BTEX-degrading Pseudomonas sp. HB01 (2014), Life Sci. J., 11, 376-384 .
[Olukunle 2015] Olukunle, O.F.; Babajide, O.; Boboye, B. Effects of temperature and ph on the activities of catechol 2,3-dioxygenase obtained from crude oil contaminated soil in Ilaje, Ondo state, Nigeria (2015), Open Microbiol. J., 9, 84-90 .
[Guo 2015] Guo, G.; Fang, T.; Wang, C.; Huang, Y.; Tian, F.; Cui, Q.; Wang, H. Isolation and characterization of two novel halotolerant catechol 2,3-dioxygenases from a halophilic bacterial consortium (2015), Sci. Rep., 5, 17603 .
[Hupert-Kocurek 2014b] Hupert-Kocurek, K.; Wojcieszylska, D.; Guzik, U. Activity of a carboxyl-terminal truncated form of catechol 2,3-dioxygenase from Planococcus sp. S5 (2014), Sci. World J., 2014, 598518 .
[Muthu 2018] Muthu, M.; Ophir, Y.; Macdonald, L.J.; Vaidya, A.; Lloyd-Jones, G. Versatile catechol dioxygenases in Sphingobium scionense WP01T (2018), Antonie van Leeuwenhoek, 111, 2293-2301 .
[Bauri 2022] Bauri, S.; Sen, M.; Das, R.; Mondal, S. In-silico investigation of the efficiency of microbial dioxygenases in degradation of sulfonylurea group herbicides (2022), Bioremediat. J., 26, 76-87 .
[Liu 2019] Liu, Z.; Zhang, Y.; Bian, C.; Xia, T.; Gao, Y.; Zhang, X.; Wang, H.; Ma, H.; Hu, Y.; Wang, X. Highly sensitive microbial biosensor based on recombinant Escherichia coli overexpressing catechol 2,3-dioxygenase for reliable detection of catechol (2019), Biosens. Bioelectron., 126, 51-58 .
[Zhao 2019] Zhao, Y.; Duan, W.; Xu, M.; Wu, P.; Xiao, L.; Ma, T.; Chao, Q. Integration and expression of catechol-2,3-dioxygenase gene in pyrene degrading bacteria genome (2019), Huan Jing Ke Xue, 13, 232-237 .
[Xi 2018] Xi, L.; Liu, D.; Wang, L.; Qiao, N.; Liu, J. Catechol 2,3-dioxygenase from a new phenolic compound degrader Thauera sp. K11 purification and biochemical characterization (2018), J. Basic Microbiol., 58, 255-262 .
[Zeng 2020] Zeng, X.H.; Du, H.; Zhao, H.M.; Xiang, L.; Feng, N.X.; Li, H.; Li, Y.W.; Cai, Q.Y.; Mo, C.H.; Wong, M.H.; He, Z.L. Insights into the binding interaction of substrate with catechol 2,3-dioxygenase from biophysics point of view (2020), J. Hazard. Mater., 391, 122211 .
[Li 2021] Li, J.; Li, Z.; Cao, M.; Liu, J. Expression and characterization of catechol 1,2-dioxygenase from Oceanimonas marisflavi 102-Na3 (2021), Protein Expr. Purif., 188, 105964 .
[Adewale 2021] Adewale, P.; Lang, A.; Huang, F.; Zhu, D.; Sun, J.; Ngadi, M.; Yang, T.C. A novel Bacillus ligniniphilus catechol 2,3-dioxygenase shows unique substrate preference and metal requirement (2021), Sci. Rep., 11, 23982 .